Reaction: chaetoglobosin J + a reduced flavin + O2 = chaetoglobosin A + an oxidized flavin + H2O
Not balanced or not checked.
Compounds:
- chaetoglobosin J (MNXM103680; chebi:68735), C32H36N2O4, charge 0, SMILES CC1=C[C@@H]2/C=C/C[C@H](C)/C=C(\C)[C@@H](O)C(=O)/C=C/C(=O)[C@]23C(=O)N[C@@H](CC2=CNC4=CC=CC=C24)[C@@H]3[C@@H]1C
- a reduced flavin (MNXM728238; chebi:62787), C12H11N4O2*, charge 0, SMILES [*]N1C2=CC(C)=C(C)C=C2NC2=C1NC(=O)NC2=O
- O2 (MNXM735438; chebi:15379), O2, charge 0, SMILES O=O
- chaetoglobosin A (MNXM1363654; chebi:68798), C32H36N2O5, charge 0, SMILES C/C1=C\[C@@H](C)C/C=C/[C@H]2[C@@H]3O[C@]3(C)[C@@H](C)[C@H]3[C@H](CC4=CNC5=CC=CC=C45)NC(=O)[C@]32C(=O)/C=C/C(=O)[C@@H]1O
- an oxidized flavin (MNXM729100; chebi:60531), C12H8N4O2*, charge -1, SMILES [*]N1C2=CC(C)=C(C)C=C2N=C2C(=O)[N-]C(=O)N=C21
- H2O (WATER; mnx:WATER), H2O, charge 0, SMILES [H]O[H]

The same reaction in each source database:
- MetaCyc: chaetoglobosin J + dioxygen + a reduced [NADPH-hemoprotein reductase] => chaetoglobosin A + an oxidized [NADPH-hemoprotein reductase] + H2O

Names: chaetoglobosin J monooxygenase
EC numbers: 1.14.14
Source identifiers: MetaCyc RXN-16184
MetaNetX MNXR119923
